# Mast cells
Organism: Homo sapiens
Source: CellTypist, cell type

Members (9):
1. CCN3, CLC, CPA3, IL1RAPL1, IL1RL1, SIGLEC6, TMEM233, TPSAB1, TPSB2